MNXR202332: reaction in the MetaNetX namespace

Reaction: 10-oxooctadecanoate (MNXM101323) + NAD(+) (MNXM8) = NADH (MNXM10) + H(+) (MNXM1) + 10-oxo-(11E)-octadecenoate (MNXM815379)
Mass and charge balanced.
Compounds:
- 10-oxooctadecanoate (MNXM101323; chebi:194437), C18H33O3, charge -1, SMILES CCCCCCCCC(=O)CCCCCCCCC(=O)[O-]
- NAD(+) (MNXM8; chebi:57540), C21H26N7O14P2, charge -1, SMILES NC(=O)C1=CC=C[N+]([C@@H]2O[C@H](COP(=O)([O-])OP(=O)([O-])OC[C@H]3O[C@@H](N4C=NC5=C4N=CN=C5N)[C@H](O)[C@@H]3O)[C@@H](O)[C@H]2O)=C1
- NADH (MNXM10; chebi:57945), C21H27N7O14P2, charge -2, SMILES NC(=O)C1=CN([C@@H]2O[C@H](COP(=O)([O-])OP(=O)([O-])OC[C@H]3O[C@@H](N4C=NC5=C4N=CN=C5N)[C@H](O)[C@@H]3O)[C@@H](O)[C@H]2O)C=CC1
- H(+) (MNXM1; mnx:PROTON), H, charge 1, SMILES [H+]
- 10-oxo-(11E)-octadecenoate (MNXM815379; chebi:194436), C18H31O3, charge -1, SMILES CCCCCC/C=C/C(=O)CCCCCCCCC(=O)[O-]

The same reaction in each source database:
- Rhea 75739: 10-oxo-(11E)-octadecenoate + NADH + H(+) = 10-oxooctadecanoate + NAD(+)
